Endocrine and other factor-regulated calcium reabsorption
Signed signalling graph, receptors to effectors. Organism: Homo sapiens.
Genes (34): ADCY6, ADCY9, ATP1A1, ATP1A2, ATP1A3, ATP1A4, ATP1B1, ATP1B2, ATP1B3, ATP1B4, ATP2B1, BDKRB2, CALB1, ESR1, FXYD2, GNAQ, GNAS, KL, KLK1, KLK2, PLCB1, PLCB2, PLCB3, PLCB4, PRKACA, PRKACB, PRKACG, PRKCA, PRKCB, PRKCG, PTH1R, SLC8A1, TRPV5, VDR

ESR1 17beta-estradiol activates (+) SLC8A1; ATP2B1; CALB1; TRPV5
ATP2B1 activates (+) Calcium transport
VDR calcitriol activates (+) SLC8A1; CALB1; TRPV5
TRPV5 activates (+) Calcium transport
calcium atom activates (+) CALB1
C16051 activates (+) PTH1R
PTH1R activates (+) GNAS
GNAS activates (+) ADCY6
ADCY6 (any of ADCY6, ADCY9) activates (+) 3',5'-cyclic AMP
3',5'-cyclic AMP activates (+) PRKACA
PRKACA (any of PRKACA, PRKACB, PRKACG) activates (+) TRPV5
KL activates (+) TRPV5
KLK1 (any of KLK1, KLK2) activates (+) BDKRB2
BDKRB2 activates (+) GNAQ
GNAQ activates (+) PLCB1
PLCB1 (any of PLCB1, PLCB2, PLCB3, PLCB4) activates (+) diglyceride
diglyceride activates (+) PRKCA
PRKCA (any of PRKCA, PRKCB, PRKCG) activates (+) TRPV5
KL activates (+) ATP1B4
ATP1B4 (any of ATP1B4, ATP1A1, ATP1A2, ATP1A3, ATP1A4, ATP1B1, ATP1B2, ATP1B3, FXYD2) activates (+) SLC8A1
SLC8A1 activates (+) Calcium transport